RPS14A (SGD:S000000627)
GO-CAM causal activity model. Organism: Saccharomyces cerevisiae S288C.

Annotated activities:
- RPS14A has mRNA binding [PMID 9858605]
- RPS14A acts in cytoplasmic translation [PMID 9559554]
- RPS14A acts in maturation of SSU-rRNA from tricistronic rRNA transcript (SSU-rRNA, 5.8S rRNA, LSU-rRNA) [PMID 16246728]
- RPS14A acts in ribosomal small subunit assembly [PMID 2277060]
- RPS14A has structural constituent of ribosome [PMID 9559554]
Other statements:
- RPS14A (part of 90S preribosome) [PMID 12150911]
- RPS14A (part of cytosolic small ribosomal subunit) [PMID 9559554]
- RPS14A (part of small-subunit processome) [PMID 15590835]
- maturation of SSU-rRNA from tricistronic rRNA transcript (SSU-rRNA, 5.8S rRNA, LSU-rRNA)